pilus assembly protein CpaF
KEGG ortholog K02283
Symbol: cpaF, tadA
EC: 7.4.2.8

## Pathways
- Two-component system (map02020)

## Functional classification
- KEGG Orthology (KO) > Brite Hierarchies > Protein families: signaling and cellular processes > Secretion system
- KEGG Orthology (KO) > Brite Hierarchies > Protein families: signaling and cellular processes > Bacterial motility proteins
- Enzymes > 7. Translocases > 7.4  Catalysing the translocation of amino acids and peptides > 7.4.2  Linked to the hydrolysis of a nucleoside triphosphate > 7.4.2.8  protein-secreting ATPase
- Secretion system > Type II secretion system > Tight adherence (Tad) export apparatus
- Bacterial motility proteins > Pilus system > Pilus assembly proteins

## Genes in model organisms
- Mycobacterium tuberculosis H37Rv: trbB
- Pseudomonas aeruginosa PAO1: tadA

## Cross-references
- COG: COG4962
- GO: 0008564
- TC: 3.A.7.15 3.A.7.18 9.A.47.2

## References
- Wang Y and Chen C. Mutation analysis of the flp operon in Actinobacillus actinomycetemcomitans. Gene 351:61-71 (2005) doi:10.1016/j.gene.2005.02.010
